Drug: Promethazine methylenedisalicylate (JAN)
KEGG drug D03290
Also called: Pyrethia (TN)

Properties
- Formula: (C17H20N2S)2. C15H12O6
- Exact mass: 856.3328
- Mol weight: 857.09

Efficacy
- Antiallergic, Antiparkinsonian, H1 receptor antagonist

Targets
- HRH1

Pathways of the targets
- Calcium signaling pathway (hsa04020)
- Neuroactive ligand-receptor interaction (hsa04080)
- Inflammatory mediator regulation of TRP channels (hsa04750)

Metabolism
- Enzyme: CYP2D6

Interactions
- Drug interaction

Class
- Anti-allergic agent
- DG01557  Histamine receptor antagonist
- DG01482  Histamine receptor H1 antagonist
- Metabolizing enzyme substrate
- DG01644  CYP2D6 substrate

Classification
- Anatomical Therapeutic Chemical (ATC) classification > D DERMATOLOGICALS > D04 ANTIPRURITICS, INCL. ANTIHISTAMINES, ANESTHETICS, ETC. > D04A ANTIPRURITICS, INCL. ANTIHISTAMINES, ANESTHETICS, ETC. > D04AA Antihistamines for topical use > D04AA10 Promethazine
- Anatomical Therapeutic Chemical (ATC) classification > R RESPIRATORY SYSTEM > R06 ANTIHISTAMINES FOR SYSTEMIC USE > R06A ANTIHISTAMINES FOR SYSTEMIC USE > R06AD Phenothiazine derivatives > R06AD02 Promethazine
- Therapeutic category of drugs in Japan > 1  Agents affecting nervous system and sensory organs > 11  Agents affecting central nervous system > 116  Antiparkinsonian agents > 1169  Others
- Therapeutic category of drugs in Japan > 4  Agents affecting cellular function > 44  Allergic agents > 441  Antihistamines > 4413  Phenothiazines
- Risk category of Japanese OTC drugs > Designated second-class OTC drugs > Inorganic and organic chemicals > Promethazine
- Risk category of Japanese OTC drugs > Second-class OTC drugs > Inorganic and organic chemicals > Promethazine
- Drug groups > Anti-allergic agent > DG01557  Histamine receptor antagonist > DG01482  Histamine receptor H1 antagonist > DG00385  Promethazine
- Drug groups > Metabolizing enzyme substrate > DG01644  CYP2D6 substrate > DG00385  Promethazine
- Drug classes > Anti-allergic agent > DG01482  Histamine receptor H1 antagonist
- Target-based classification of drugs > G Protein-coupled receptors > Rhodopsin family > Histamine > HRH1
- Drug metabolizing enzymes and transporters [br08309.html] > Drug metabolizing enzymes

Comment
- Phenothiazine derivative
- Therapeutic category: 1169 4413
- ATC code: D04AA10 R06AD02
- Chemical structure group: DG00385
- Product (DG00385): D00480<JP/US> D03290<JP> D08768<JP>
- Product (mixture): D04046<JP>

Cross-references
- PubChem: 17397441
- LigandBox: D03290
